A KEGG ortholog group

[Reactions catalysed]
* UDP-kanosamine + Nebramine <=> UDP + Tobramycin (R11278)

[Pathways]
* Neomycin, kanamycin and gentamicin biosynthesis (map00524)
* Biosynthesis of secondary metabolites (map01110)

The ortholog described above: glycosyltransferase
KEGG ortholog K20578
Symbol: tobM2
EC: 2.4.1.-

[Cross-references]
* COG: COG0438
* CAZy: GT4

[References]
* Park JW et al. Discovery of parallel pathways of kanamycin biosynthesis allows antibiotic manipulation. Nat Chem Biol 7:843-52 (2011) doi:10.1038/nchembio.671
